Reaction: Digalactosyl-diacylglycerol(20:5(5Z,8Z,11Z,14Z,17Z)/20:5(5Z,8Z,11Z,14Z,17Z)) (MNXM1092843) + 1,2-dihexadecanoyl-sn-glycerol (MNXM3132) = 1,2-Diacyl-3-O-galactosyl-sn-glycerol(20:5(5Z,8Z,11Z,14Z,17Z)/20:5(5Z,8Z,11Z,14Z,17Z)) (MNXM1093376) + 1,2-Diacyl-3-beta-D-galactosyl-sn-glycerol (n-C16) (MNXM146470)
Not balanced or not checked.

The same reaction in each source database:
- BiGG: 1,2-Diacyl-sn-glycerol (dihexadecanoyl, n-C16:0) + Digalactosyl-diacylglycerol(20:5(5Z,8Z,11Z,14Z,17Z)/20:5(5Z,8Z,11Z,14Z,17Z)) = 1,2-Diacyl-3-beta-D-galactosyl-sn-glycerol (n-C16) + 1,2-Diacyl-3-O-galactosyl-sn-glycerol(20:5(5Z,8Z,11Z,14Z,17Z)/20:5(5Z,8Z,11Z,14Z,17Z))

Names: Galactolipid galactosyltransferase(20:5(5Z,8Z,11Z,14Z,17Z)/20:5(5Z,8Z,11Z,14Z,17Z))

Source identifiers: BiGG GGGT_EPA_EPA_4_c
MetaNetX MNXR157570
